MNXR136430: rbs_23

Reaction: 3-methyl-2-oxobutanoate (MNXM732866) + H2O (WATER) = 2,3-dihydroxy-3-isovalerate (MNXM91858)
Not balanced or not checked.

The same reaction in each source database:
- ModelSEED rxn11027 (rbs_23): 2,3-dihydroxy-3-isovalerate = H2O + 3-Methyl-2-oxobutanoate
